dTDP-L-daunosamine biosynthesis (MetaCyc pathway)

5 reactions in ModelSEED biochemistry, ordered through shared intermediates.

1. H+ + Glucose-1-phosphate + TTP <=> PPi + dTDPglucose
  dTTP:alpha-D-glucose-1-phosphate thymidylyltransferase, rxn01675; EC 2.7.7.24; dG'0 0.2 +/- 0.0 kcal/mol (openTECR)
2. dTDPglucose => H2O + dTDP-4-oxo-6-deoxy-D-glucose
  dTDPglucose 4,6-hydro-lyase, rxn01997; EC 4.2.1.46; dG'0 -9.4 +/- 0.8 kcal/mol (eQuilibrator)
3. dTDP-4-oxo-L-rhamnose => H2O + dTDP-3,4-dioxo-2,6-dideoxy-L-glucose
  unnamed reaction, rxn44089; dG'0 -11.0 +/- 0.5 kcal/mol (eQuilibrator)
4. 2-Oxoglutarate + dTDP-3-amino-4-dehydro-2,3,6-trideoxy-beta-L-glucose <=> L-Glutamate + dTDP-3,4-dioxo-2,6-dideoxy-L-glucose
  unnamed reaction, rxn46489; dG'0 -6.4 +/- 0.6 kcal/mol (eQuilibrator)
5. NADP + dTDP-beta-L-daunosamine <=> NADPH + H+ + dTDP-3-amino-4-dehydro-2,3,6-trideoxy-beta-L-glucose
  unnamed reaction, rxn47610; dG'0 2.0 +/- 0.4 kcal/mol (eQuilibrator)

Classes: dTDP-sugar Biosynthesis; Sugar Nucleotide Biosynthesis; Sugar Biosynthesis; Carbohydrate Biosynthesis

Contains: dTDP-L-rhamnose biosynthesis